# heparin binding hemagglutinin HbhA
KEGG ortholog K16645
Symbol: hbhA

Functional classification:
- KEGG Orthology (KO) > Brite Hierarchies > Protein families: signaling and cellular processes > Glycosaminoglycan binding proteins
- Glycosaminoglycan binding proteins > Heparan sulfate / Heparin > Microbial pathogens

Genes in model organisms:
- Mycobacterium tuberculosis H37Rv: hbhA

References:
- Menozzi FD et al. Identification of a heparin-binding hemagglutinin present in mycobacteria. J Exp Med 184:993-1001 (1996) PMID:9064359
